Pathway figure: Illustrates the major kinase signaling pathways involved in the pathogenesis and progression of Non-Small Cell Lung Cancer (NSCLC) and their potential therapeutic targeting using synthetic kinase inhibitors
Paper: Natural products as kinase inhibitors in lung cancer: molecular mechanisms, therapeutic potential, and clinical trials. Adil Farooq Wali, et al. Front Pharmacol. 2026 Feb 25;17(NA). PMC12975763, F1
Possible Homo sapiens genes, matched automatically to the figure's text: EGFR, GRB2, PDK1, TSC2, TSC1, RHEB, IL2, JAK2

Caption: Illustrates the major kinase signaling pathways involved in the pathogenesis and progression of Non-Small Cell Lung Cancer (NSCLC) and their potential therapeutic targeting using synthetic kinase inhibitors. Three critical signaling cascades are depicted: The RAS/RAF/MEK/ERK pathway (Rat Sarcoma/Rapidly Accelerated Fibrosarcoma/Mitogen-Activated Protein Kinase/Extracellular Signal-Regulated Kinase), which is activated downstream of the Epidermal Growth Factor Receptor (EGFR) and regulates cell proliferation and differentiation. This pathway can be inhibited by drugs like Trametinib and Afatinib, which target MEK and EGFR, respectively; PI3K/AKT/mTOR pathway (Phosphoinositide 3-Kinase/Protein Kinase B/Mammalian Target of Rapamycin), which controls cell growth, metabolism, and survival. This pathway is activated by EGFR via PI3K, leading to AKT phosphorylation and mTORC1 activation. Although no inhibitor is labeled here, this pathway represents a common target in NSCLC therapy. JAK/STAT pathway (Janus Kinase/Signal Transducer and Activator of Transcription), activated by cytokine receptors such as the interleukin-2 beta (IL-2β) receptor. This signaling promotes gene transcription related to cell survival and proliferation. Ruxolitinib, a JAK inhibitor, blocks this pathway to prevent tumor growth. Kinase inhibitors like Imatinib, Afatinib, Trametinib, and Ruxolitinib exert their therapeutic effects by blocking ATP-binding sites of kinases, thereby interfering with aberrant signaling that drives tumor development in NSCLC. These inhibitors are promising agents in targeted lung cancer therapies aimed at improving patient outcomes. Created in https://BioRender.com Abbreviations: AKT, protein kinase B; EGFR, epidermal growth factor receptor; ERK, extracellular signal-regulated kinase; IL-2β, interleukin-2 beta; JAK, Janus kinase; MEK, mitogen-activated protein kinase; NSCLC, non-small cell lung cancer; PI3K, phosphoinositide 3-kinase; RAF, rapidly accelerated fibrosarcoma; RAS, rat sarcoma; STAT, signal transducer and activator of transcription; mTOR, mechanistic target of rapamycin; mTORC1, mechanistic target of rapamycin complex 1
